Text mining of the figure suggests these Homo sapiens genes: ARAP1, MAPK1, TERF2IP, MAPK7, RASA1, MAPK3

Caption: (A) In rat neonatal ventricular cardiac myocytes, activation of Rap1 by Epac1, results in attenuation of ERK5 activation thereby impeding ERK5 induced myocyte growth and hypertrophy. (B) Rap1 is involved in gap junction formation, examined in neonatal rat cardiac myocytes. Activation of the Epac-Rap1 pathway by cAMP shows increased accumulation of connexin-43 at cell-cell contacts, and together with cAMP activated A-kinase signaling, enhances gap junction mediated intercellular communication. (C) Rap1 isoforms are also involved in regulation of electrically evoked calcium induced calcium release, determined in adult mouse ventricular cardiac myocyte. In these cells, the Epac-Rap1 pathway is parallel to the A-kinase pathway, and is important for optimum β–adrenoceptor regulation of cardiac function. Arrowhead (green, up) denotes activation or increase, and (red, down) denotes decreased activity.
Paper: Rap1 GTPases: An Emerging Role in the Cardiovasculature. Selvi C. Jeyaraj, et al. Life Sci. ;88(15-16):645-652. PMC3090149, F5
Pathway figure: Rap1 GTPases: An Emerging Role in the Cardiovasculature
